15,16-Epoxydolabrene
KEGG compound C22009

[Properties]
Formula: C20H32O
Exact mass: 288.2453
Mol weight: 288.47

[Reactions]
Dolabradiene + Oxygen + [Reduced NADPH---hemoprotein reductase] <=> 15,16-Epoxydolabrene + H2O + [Oxidized NADPH---hemoprotein reductase] (R12224, EC 1.14.14.159)
15,16-Epoxydolabrene + Oxygen + [Reduced NADPH---hemoprotein reductase] <=> 3beta-Hydroxy-15,16-epoxydolabrene + H2O + [Oxidized NADPH---hemoprotein reductase] (R12225, EC 1.14.14.159)

[Cross-references]
PubChem: 384585069
